A biochemical reaction

## Equation
(R)-2-Hydroxybutane-1,2,4-tricarboxylate <=> Homoisocitrate

## Compounds
* (R)-2-Hydroxybutane-1,2,4-tricarboxylate (C01251, C7H10O7)
* Homoisocitrate (C05662, C7H10O7)

## Substrate-product pairs
* (R)-2-Hydroxybutane-1,2,4-tricarboxylate / Homoisocitrate (RC00497)

## Pathways
* Metabolic pathways (map01100)
* Microbial metabolism in diverse environments (map01120)
* 2-Oxocarboxylic acid metabolism (map01210)
* Biosynthesis of amino acids (map01230)
* Biosynthesis of cofactors (map01240)

## Modules
* Lysine biosynthesis, 2-oxoglutarate => 2-oxoadipate (M00433)
* 2-Oxocarboxylic acid chain extension, 2-oxoglutarate => 2-oxoadipate => 2-oxopimelate => 2-oxosuberate (M00608)

This reaction is (R)-2-hydroxybutane-1,2,4-tricarboxylate hydro-lyase [(1R,2S)-1-hydroxybutane-1,2,4-tricarboxylate-forming].
KEGG reaction R09720

## Enzymes
* methanogen homoaconitase (EC 4.2.1.114)

## Orthologs
* methanogen homoaconitase large subunit (aksD, K16792)
* methanogen homoaconitase small subunit (aksE, K16793)

## Comment
* two-step reaction (see R03444+R04371)

## Cross-references
* RHEA: 32306
